Possible Homo sapiens genes, matched automatically to the figure's text: TGFBR1, TGFBR3, SMAD2, SMAD3, TGFBR2, TGFB2, TGFB3, PTK2, TGFB1

Caption: Suggested role of IL-32γ in the fibrosis pathway. Extracellular IL-32γ suppresses activation of the integrin-FAK-paxillin signaling pathway to exert anti-fibrotic effects but has no effect on the TGF β-Smad signaling pathway
Paper: IL-32γ attenuates airway fibrosis by modulating the integrin-FAK signaling pathway in fibroblasts. Gyong Hwa Hong, et al. Respir Res. 2018;19:188. PMC6158920, F8
Pathway figure: Suggested role of IL-32G in the fibrosis pathway
